A KEGG reference pathway (all organisms) (part 2 of 2)

## Further reactions
* Quillaic acid 3-O-alpha-L-rhamnosyl-1,3-(beta-D-galactosyl-1,2)-beta-D-glucuronide-28-O-alpha-L-rhamnosyl-1,2-beta-D-fucoside => Quillaic acid 3-O-alpha-L-rhamnosyl-1,3-(beta-D-galactosyl-1,2)-beta-D-glucuronide-28-O-beta-D-xylosyl-1,4-alpha-L-rhamnosyl-1,2-beta-D-fucoside. Reaction R13160: Quillaic acid 3-O-alpha-L-rhamnosyl-1,3-(beta-D-galactosyl-1,2)-beta-D-glucuronide-28-O-alpha-L-rhamnosyl-1,2-beta-D-fucoside + UDP-D-xylose <=> Quillaic acid 3-O-alpha-L-rhamnosyl-1,3-(beta-D-galactosyl-1,2)-beta-D-glucuronide-28-O-beta-D-xylosyl-1,4-alpha-L-rhamnosyl-1,2-beta-D-fucoside + UDP [EC 2.4.2.-]. Catalysed by quillaic acid 3-O-Xyl/L-Rha-1,3-(Gal-1,2)-GlcA-28-O-L-Rha-1,2-Fuc beta-1,4-xylosyltransferase (UGT91AQ1, K26490).
* Quillaic acid 3-O-alpha-L-rhamnosyl-1,3-(beta-D-galactosyl-1,2)-beta-D-glucuronide-28-O-beta-D-xylosyl-1,4-alpha-L-rhamnosyl-1,2-beta-D-fucoside => Quillaic acid 3-O-alpha-L-rhamnosyl-1,3-(beta-D-galactosyl-1,2)-beta-D-glucuronide-28-O-beta-D-apiosyl-1,3-beta-D-xylosyl-1,4-alpha-L-rhamnosyl-1,2-beta-D-fucoside. Reaction R13163: Quillaic acid 3-O-alpha-L-rhamnosyl-1,3-(beta-D-galactosyl-1,2)-beta-D-glucuronide-28-O-beta-D-xylosyl-1,4-alpha-L-rhamnosyl-1,2-beta-D-fucoside + UDP-apiose <=> Quillaic acid 3-O-alpha-L-rhamnosyl-1,3-(beta-D-galactosyl-1,2)-beta-D-glucuronide-28-O-beta-D-apiosyl-1,3-beta-D-xylosyl-1,4-alpha-L-rhamnosyl-1,2-beta-D-fucoside + UDP [EC 2.4.2.-]. Catalysed by quillaic acid 3-O-Xyl/L-Rha-1,3-(Gal-1,2)-GlcA-28-O-Xyl-1,4-L-Rha-1,2-Fuc beta-1,3-apiosyltransferase (UGT73CY2, K26491).
* Quillaic acid 3-O-alpha-L-rhamnosyl-1,3-(beta-D-galactosyl-1,2)-beta-D-glucuronide-28-O-beta-D-xylosyl-1,4-alpha-L-rhamnosyl-1,2-beta-D-fucoside => Quillaic acid 3-O-alpha-L-rhamnosyl-1,3-(beta-D-galactosyl-1,2)-beta-D-glucuronide-28-O-beta-D-xylosyl-1,3-beta-D-xylosyl-1,4-alpha-L-rhamnosyl-1,2-beta-D-fucoside. Reaction R13164: Quillaic acid 3-O-alpha-L-rhamnosyl-1,3-(beta-D-galactosyl-1,2)-beta-D-glucuronide-28-O-beta-D-xylosyl-1,4-alpha-L-rhamnosyl-1,2-beta-D-fucoside + UDP-D-xylose <=> Quillaic acid 3-O-alpha-L-rhamnosyl-1,3-(beta-D-galactosyl-1,2)-beta-D-glucuronide-28-O-beta-D-xylosyl-1,3-beta-D-xylosyl-1,4-alpha-L-rhamnosyl-1,2-beta-D-fucoside + UDP [EC 2.4.2.-]. Catalysed by quillaic acid 3-O-Xyl/L-Rha-1,3-(Gal-1,2)-GlcA-28-O-Xyl-1,4-L-Rha-1,2-Fuc beta-1,3-xylosyltransferase (UGT73CY3, K26492).
* Quillaic acid 3-O-beta-D-xylosyl-1,3-(beta-D-galactosyl-1,2)-beta-D-glucuronide-28-O-beta-D-xylosyl-1,4-alpha-L-rhamnosyl-1,2-beta-D-fucoside => Quillaic acid 3-O-beta-D-xylosyl-1,3-(beta-D-galactosyl-1,2)-beta-D-glucuronide-28-O-beta-D-xylosyl-1,3-beta-D-xylosyl-1,4-alpha-L-rhamnosyl-1,2-beta-D-fucoside. Reaction R13161: Quillaic acid 3-O-beta-D-xylosyl-1,3-(beta-D-galactosyl-1,2)-beta-D-glucuronide-28-O-beta-D-xylosyl-1,4-alpha-L-rhamnosyl-1,2-beta-D-fucoside + UDP-D-xylose <=> Quillaic acid 3-O-beta-D-xylosyl-1,3-(beta-D-galactosyl-1,2)-beta-D-glucuronide-28-O-beta-D-xylosyl-1,3-beta-D-xylosyl-1,4-alpha-L-rhamnosyl-1,2-beta-D-fucoside + UDP [EC 2.4.2.-]. Catalysed by quillaic acid 3-O-Xyl/L-Rha-1,3-(Gal-1,2)-GlcA-28-O-Xyl-1,4-L-Rha-1,2-Fuc beta-1,3-xylosyltransferase (UGT73CY3, K26492).
* Reaction R12145: Coniferyl alcohol <=> (-)-Pinoresinol.
* (-)-Pinoresinol => (-)-Lariciresinol. Reaction R10227: (-)-Lariciresinol + NADP+ <=> (-)-Pinoresinol + NADPH + H+ [EC 1.23.1.3]. Catalysed by pinoresinol/lariciresinol reductase (PLR, K21568). Genes: Arabidopsis PRR1, PRR2.
* (-)-Lariciresinol => (+)-Secoisolariciresinol. Reaction R10228: (+)-Secoisolariciresinol + NADP+ <=> (-)-Lariciresinol + NADPH + H+ [EC 1.23.1.4]. Catalysed by pinoresinol/lariciresinol reductase (PLR, K21568). Genes: Arabidopsis PRR1, PRR2.
* Agmatine + p-Coumaroyl-CoA => p-Coumaroylagmatine. Reaction R01617: p-Coumaroyl-CoA + Agmatine <=> p-Coumaroylagmatine + CoA [EC 2.3.1.64]. Catalysed by agmatine coumaroyltransferase (ACT, K14329). Genes: Arabidopsis AACT1.
* p-Coumaroylagmatine => Hordatine A. Reaction R12993: 2 p-Coumaroylagmatine <=> Hordatine A.
* trans-Cinnamate => trans-2-Hydroxycinnamate. Reaction R02254: trans-Cinnamate + Oxygen + NADPH + H+ <=> trans-2-Hydroxycinnamate + NADP+ + H2O [EC 1.14.13.14]. Enzyme: trans-cinnamate 2-monooxygenase.
* trans-2-Hydroxycinnamate => trans-beta-D-Glucosyl-2-hydroxycinnamate. Reaction R03710: UDP-glucose + trans-2-Hydroxycinnamate <=> UDP + trans-beta-D-Glucosyl-2-hydroxycinnamate [EC 2.4.1.114]. Enzyme: 2-coumarate O-beta-glucosyltransferase.
* Reaction R04686: trans-beta-D-Glucosyl-2-hydroxycinnamate <=> cis-beta-D-Glucosyl-2-hydroxycinnamate [EC 5.2.1.-].
* cis-beta-D-Glucosyl-2-hydroxycinnamate => cis-2-Hydroxycinnamate. Reaction R04998: cis-beta-D-Glucosyl-2-hydroxycinnamate + H2O <=> cis-2-Hydroxycinnamate + D-Glucose [EC 3.2.1.21]. Catalysed by beta-glucosidase (K01188); beta-glucosidase (bglX, K05349); beta-glucosidase (bglB, K05350). Genes: human GBA3; Arabidopsis BGLU11, BGLU40, BGLU1, BGLU4, BGLU5, BGLU6, BGLU21, BGLU22, ATA27, BGLU14, BGLU33, BGLU15, BGLU28, BGLU29, BGLU17, PEN2, BGLU25, PYK10, BGLU19, AT3G47050, BGLU27, BGLU16, DIN2, BGLU7, BGLU8, BGLU3, BGLU9, BGLU10, BGLU2, BGLU31, BGLU32, BGLU24, BGLU42, BGLU12, BGLU13, BGLU41, AT3G47000, AT3G47010, AT3G47040, AT5G04885, AT5G20940, AT5G20950, BGLU45, BGLU46, BGLU43, BGLU44, BGLU47; E. coli bglX.
* cis-2-Hydroxycinnamate => Coumarin. Reaction R04999: cis-2-Hydroxycinnamate <=> Coumarin + H2O. Non-enzymatic.
* Coumarin => Dihydrocoumarin. Reaction R12838: Coumarin + NADH + H+ <=> Dihydrocoumarin + NAD+.
* Dihydrocoumarin => 3-(2-Hydroxyphenyl)propanoate. Reaction R03692: Dihydrocoumarin + H2O <=> 3-(2-Hydroxyphenyl)propanoate [EC 3.1.1.35]. Enzyme: dihydrocoumarin hydrolase.
* Agmatine + Feruloyl-CoA => Feruloylagmatine. Reaction R09255: Feruloyl-CoA + Agmatine <=> CoA + Feruloylagmatine [EC 2.3.1.64]. Catalysed by agmatine coumaroyltransferase (ACT, K14329). Genes: Arabidopsis AACT1.
* Feruloylagmatine => Hordatine B. Reaction R12994: 2 Feruloylagmatine <=> Hordatine B.
* Zeaxanthin => beta-Citraurin + (3S)-3-Hydroxycyclocitral. Reaction R10843: Zeaxanthin + Oxygen <=> beta-Citraurin + (3S)-3-Hydroxycyclocitral [EC 1.13.11.84]. Catalysed by crocetin dialdehyde synthase (CCD2, K22458).
* Reaction R12136: (3S)-3-Hydroxycyclocitral <=> Picrocrocin.
* Reaction R12137: Picrocrocin <=> Safranal.
* beta-Citraurin => Crocetin dialdehyde. Reaction R10844: beta-Citraurin + Oxygen <=> Crocetin dialdehyde + (3S)-3-Hydroxycyclocitral [EC 1.13.11.84]. Catalysed by crocetin dialdehyde synthase (CCD2, K22458).
* Reaction R12135: Crocetin dialdehyde <=> Crocetin.
* Feruloyl-CoA => 6-Hydroxyferuloyl-CoA. Reaction R11549: Feruloyl-CoA + 2-Oxoglutarate + Oxygen <=> 6-Hydroxyferuloyl-CoA + Succinate + CO2 [EC 1.14.11.61]. Catalysed by feruloyl-CoA 6-hydroxylase (F6H, K06892); feruloyl-CoA 6-hydroxylase / trans-4-coumaroyl-CoA 2-hydroxylase (DIOX4, IB2, K23378). Genes: Arabidopsis AT1G55290, AT3G13610.
* 6-Hydroxyferuloyl-CoA => Scopoletin. Reaction R11550: 6-Hydroxyferuloyl-CoA <=> Scopoletin + CoA. Non-enzymatic.
* Scopoletin => Scopolin. Reaction R03594: UDP-glucose + Scopoletin <=> UDP + Scopolin [EC 2.4.1.128]. Catalysed by scopoletin glucosyltransferase (TOGT1, K23260).
* Scopoletin => Fraxetin. Reaction R12222: Scopoletin + 2-Oxoglutarate + Oxygen <=> Fraxetin + Succinate + CO2 [EC 1.14.11.60]. Catalysed by scopoletin 8-hydroxylase (S8H, K23145). Genes: Arabidopsis AT3G12900.
* Fraxetin => Sideretin. Reaction R12223: Fraxetin + [Reduced NADPH---hemoprotein reductase] + Oxygen <=> Sideretin + [Oxidized NADPH---hemoprotein reductase] + H2O [EC 1.14.14.164]. Catalysed by fraxetin 5-hydroxylase (CYP82C4, K23136). Genes: Arabidopsis CYP82C4.
* Scopoletin => Fraxetin. Reaction R12878: Scopoletin + NADPH + Oxygen + H+ <=> Fraxetin + NADP+ + H2O [EC 1.14.14.-]. Catalysed by cytochrome P450 family 71 subfamily AZ (CYP71AZ, K25523).
* p-Coumaroyl-CoA => 2,4-Dihydroxycinnamoyl-CoA. Reaction R12306: p-Coumaroyl-CoA + 2-Oxoglutarate + Oxygen <=> 2,4-Dihydroxycinnamoyl-CoA + Succinate + CO2 [EC 1.14.11.62]. Catalysed by feruloyl-CoA 6-hydroxylase / trans-4-coumaroyl-CoA 2-hydroxylase (DIOX4, IB2, K23378).
* 2,4-Dihydroxycinnamoyl-CoA => Umbelliferone. Reaction R12310: 2,4-Dihydroxycinnamoyl-CoA <=> Umbelliferone + CoA. Non-enzymatic.
* Umbelliferone => Demethylsuberosin. Reaction R08996: Umbelliferone + Dimethylallyl diphosphate <=> Demethylsuberosin + Diphosphate [EC 2.5.1.139]. Catalysed by umbelliferone 6-dimethylallyltransferase (PT, K21588).
* Demethylsuberosin => Marmesin. Reaction R08997: Demethylsuberosin + [Reduced NADPH---hemoprotein reductase] + Oxygen <=> Marmesin + [Oxidized NADPH---hemoprotein reductase] + H2O [EC 1.14.14.66]. Catalysed by marmesin synthase (CYP76F112, K25522).
* Marmesin => Psoralen. Reaction R08207: Marmesin + [Reduced NADPH---hemoprotein reductase] + Oxygen <=> Psoralen + [Oxidized NADPH---hemoprotein reductase] + Acetone + 2 H2O [EC 1.14.14.141]. Catalysed by psoralen synthase (CYP71AJ1, K21714).
* Psoralen => Bergaptol. Reaction R08998: Psoralen + NADPH + Oxygen + H+ <=> Bergaptol + NADP+ + H2O [EC 1.14.13.-].
* Bergaptol => Bergapten. Reaction R02882: S-Adenosyl-L-methionine + Bergaptol <=> S-Adenosyl-L-homocysteine + Bergapten [EC 2.1.1.69]. Catalysed by 5-hydroxyfuranocoumarin 5-O-methyltransferase (BMT, K21550).
* Reaction R12882: Bergapten <=> Bergamottin.
* Reaction R12876: Bergamottin <=> Epoxybergamottin.
* Reaction R12883: Epoxybergamottin <=> 6',7'-Dihydroxybergamottin.
* Reaction R12891: Bergapten <=> 8-Hydroxybergapten.
* Reaction R12892: 8-Hydroxybergapten <=> Isopimpinellin.
* Bergaptol => Bergamottin. Reaction R12881: Bergaptol + Geranyl diphosphate <=> Bergamottin + Diphosphate [EC 2.5.1.-].
* Reaction R12888: Bergaptol <=> 5,8-Dihydroxypsoralen.
* Reaction R12889: 5,8-Dihydroxypsoralen <=> 8-Hydroxybergapten.
* Reaction R12890: 5,8-Dihydroxypsoralen <=> 5-Hydroxyxanthotoxin.
* 5-Hydroxyxanthotoxin => Isopimpinellin. Reaction R08538: S-Adenosyl-L-methionine + 5-Hydroxyxanthotoxin <=> S-Adenosyl-L-homocysteine + Isopimpinellin [EC 2.1.1.69]. Catalysed by 5-hydroxyfuranocoumarin 5-O-methyltransferase (BMT, K21550).
* Psoralen => Xanthotoxol. Reaction R08999: Psoralen + NADPH + Oxygen + H+ <=> Xanthotoxol + NADP+ + H2O [EC 1.14.14.-]. Catalysed by cytochrome P450 family 71 subfamily AZ (CYP71AZ, K25523).
* Xanthotoxol => Xanthotoxin. Reaction R02982: S-Adenosyl-L-methionine + Xanthotoxol <=> S-Adenosyl-L-homocysteine + Xanthotoxin [EC 2.1.1.70]. Enzyme: 8-hydroxyfuranocoumarin 8-O-methyltransferase.
* Xanthotoxin => 5-Hydroxyxanthotoxin. Reaction R12858: Xanthotoxin + [Reduced NADPH---hemoprotein reductase] + Oxygen <=> 5-Hydroxyxanthotoxin + [Oxidized NADPH---hemoprotein reductase] + H2O [EC 1.14.14.165]. Catalysed by indole-3-carbonyl nitrile 4-hydroxylase (CYP82C2, K23137). Genes: Arabidopsis CYP82C2.
* Xanthotoxin => 5-Hydroxyxanthotoxin. Reaction R12877: Xanthotoxin + NADPH + Oxygen + H+ <=> 5-Hydroxyxanthotoxin + NADP+ + H2O [EC 1.14.14.-]. Catalysed by cytochrome P450 family 71 subfamily AZ (CYP71AZ, K25523).
* Reaction R12887: Xanthotoxol <=> 5,8-Dihydroxypsoralen.
* Reaction R12893: Psoralen <=> 5,8-Dihydroxypsoralen.
* Umbelliferone => Osthenol. Reaction R09000: Umbelliferone + Dimethylallyl diphosphate <=> Osthenol + Diphosphate [EC 2.5.1.139]. Catalysed by umbelliferone 6-dimethylallyltransferase (PT, K21588).
* Reaction R12839: Osthenol <=> (+)-Columbianetin.
* (+)-Columbianetin => Angelicin. Reaction R09002: (+)-Columbianetin + [Reduced NADPH---hemoprotein reductase] + Oxygen <=> Angelicin + [Oxidized NADPH---hemoprotein reductase] + Acetone + 2 H2O [EC 1.14.14.148, 1.14.13.115]. Catalysed by angelicin synthase (CYP71AJ4, K21715).
* Reaction R09016: Umbelliferone <=> Esculetin.
* Esculetin => Isoscopoletin. Reaction R12842: S-Adenosyl-L-methionine + Esculetin <=> S-Adenosyl-L-homocysteine + Isoscopoletin [EC 2.1.1.-].
* Isoscopoletin => Scoparone. Reaction R12843: S-Adenosyl-L-methionine + Isoscopoletin <=> S-Adenosyl-L-homocysteine + Scoparone [EC 2.1.1.-].
* Esculetin => Scopoletin. Reaction R12844: S-Adenosyl-L-methionine + Esculetin <=> S-Adenosyl-L-homocysteine + Scopoletin [EC 2.1.1.-].
* Esculetin => 6,7,8-Trihydroxycoumarin. Reaction R12879: Esculetin + NADPH + Oxygen + H+ <=> 6,7,8-Trihydroxycoumarin + NADP+ + H2O [EC 1.14.14.-]. Catalysed by cytochrome P450 family 71 subfamily AZ (CYP71AZ, K25523).
* Reaction R12880: Caffeoyl-CoA <=> Esculetin.
* 3-Dehydroshikimate => 3,5-Dehydroshikimate. Reaction R12885: 3-Dehydroshikimate + NADP+ <=> 3,5-Dehydroshikimate + NADPH + H+ [EC 1.1.1.25]. Catalysed by shikimate dehydrogenase (aroE, K00014); pentafunctional AROM polypeptide (ARO1, K13830); 3-dehydroquinate dehydratase / shikimate dehydrogenase (aroDE, DHQ-SDH, K13832). Genes: budding yeast ARO1; Arabidopsis MEE32; E. coli aroE.
* Reaction R12886: 3,5-Dehydroshikimate <=> Gallate. Non-enzymatic.
* Gallate => 1-O-Galloyl-beta-D-glucose. Reaction R03297: UDP-glucose + Gallate <=> UDP + 1-O-Galloyl-beta-D-glucose [EC 2.4.1.136]. Catalysed by gallate 1-beta-glucosyltransferase (UGT84A13, K23279).
* 1-O-Galloyl-beta-D-glucose => Pentagalloylglucose. Reaction R04498: 1-O-Galloyl-beta-D-glucose + 1,2,3,6-Tetrakis-O-galloyl-beta-D-glucose <=> D-Glucose + Pentagalloylglucose [EC 2.3.1.143]. Enzyme: beta-glucogallin---tetrakisgalloylglucose O-galloyltransferase.
* Reaction R12957: L-Tryptophan <=> 3-(Aminomethyl)indole.
* 3-(Aminomethyl)indole => (1H-Indol-3-yl)-N-methylmethanamine. Reaction R11698: S-Adenosyl-L-methionine + 3-(Aminomethyl)indole <=> S-Adenosyl-L-homocysteine + (1H-Indol-3-yl)-N-methylmethanamine [EC 2.1.1.340]. Catalysed by 3-aminomethylindole N-methyltransferase (NMT, K21937).
* (1H-Indol-3-yl)-N-methylmethanamine => Gramine. Reaction R11699: S-Adenosyl-L-methionine + (1H-Indol-3-yl)-N-methylmethanamine <=> S-Adenosyl-L-homocysteine + Gramine [EC 2.1.1.340]. Catalysed by 3-aminomethylindole N-methyltransferase (NMT, K21937).
* Reaction R02305: trans,trans-Farnesyl diphosphate <=> Pentalenene + Diphosphate [EC 4.2.3.7]. Enzyme: 4.6.1.6 cytidylate cyclase.
* Reaction R07251: 9 Malonyl-CoA + 11 NADPH + 10 H+ + S-Adenosyl-L-methionine + Acyl-carrier protein <=> Dihydromonacolin L-[acyl-carrier protein] + 9 CoA + 9 CO2 + 11 NADP+ + S-Adenosyl-L-homocysteine + 6 H2O [EC 2.3.1.161]. Enzyme: lovastatin nonaketide synthase.
* Reaction R09684: Terpentedienyl diphosphate <=> Terpentetriene + Diphosphate [EC 4.2.3.36]. Enzyme: terpentetriene synthase.
* Reaction R09714: Geranylgeranyl diphosphate <=> Terpentedienyl diphosphate [EC 5.5.1.15]. Enzyme: terpentedienyl-diphosphate synthase.
* Reaction R09814: Pentalenene + 4 Reduced ferredoxin + 4 H+ + 2 Oxygen <=> Pentalen-13-al + 4 Oxidized ferredoxin + 3 H2O [EC 1.14.15.32]. Enzyme: pentalenene oxygenase.
* Reaction R10145: Pentalenolactone D + 2 2-Oxoglutarate + 2 Oxygen <=> Pentalenolactone F + 2 Succinate + 2 CO2 + H2O [EC 1.14.11.36]. Enzyme: pentalenolactone F synthase.
* Reaction R10154: 1-Deoxy-11-oxopentalenate + NADPH + H+ + Oxygen <=> Pentalenolactone D + NADP+ + H2O [EC 1.14.13.170]. Enzyme: pentalenolactone D synthase.
* Reaction R10155: 1-Deoxy-11-oxopentalenate + NADPH + H+ + Oxygen <=> Neopentalenolactone D + NADP+ + H2O [EC 1.14.13.171]. Enzyme: neopentalenolactone D synthase.
* Reaction R10156: 1-Deoxy-11beta-hydroxypentalenate + NAD+ <=> 1-Deoxy-11-oxopentalenate + NADH + H+ [EC 1.1.1.340]. Enzyme: 1-deoxy-11beta-hydroxypentalenate dehydrogenase.
* Reaction R10157: 1-Deoxypentalenate + 2-Oxoglutarate + Oxygen <=> 1-Deoxy-11beta-hydroxypentalenate + Succinate + CO2 [EC 1.14.11.35]. Enzyme: 1-deoxypentalenic acid 11beta-hydroxylase.
* Reaction R10158: 1-Deoxypentalenate + Reduced ferredoxin + Oxygen <=> Pentalenate + Oxidized ferredoxin + H2O [EC 1.14.15.11]. Enzyme: pentalenic acid synthase.
* Reaction R10162: Pentalenolactone F + Oxygen + 2 Reduced ferredoxin + 2 H+ <=> Pentalenolactone + 2 Oxidized ferredoxin + 2 H2O [EC 1.14.19.8]. Enzyme: 1.3.7.11 2,3-bis-O-geranylgeranyl-sn-glycero-phospholipid reductase.
* Reaction R10763: Geranylgeranyl diphosphate + H2O <=> Cyclooctat-9-en-7-ol + Diphosphate [EC 4.2.3.146]. Enzyme: cyclooctat-9-en-7-ol synthase.
* Reaction R10791: Dihydromonacolin L acid + Oxygen + [Reduced NADPH---hemoprotein reductase] <=> 3alpha-Hydroxy-3,5-dihydromonacolin L acid + [Oxidized NADPH---hemoprotein reductase] + H2O [EC 1.14.14.124, 1.14.13.197]. Enzyme: dihydromonacolin L hydroxylase.
* Reaction R10792: 3alpha-Hydroxy-3,5-dihydromonacolin L acid <=> Monacolin L acid + H2O [EC 1.14.14.124]. Enzyme: dihydromonacolin L hydroxylase.
* Reaction R10794: Monacolin L acid + Oxygen + [Reduced NADPH---hemoprotein reductase] <=> Monacolin J acid + [Oxidized NADPH---hemoprotein reductase] + H2O [EC 1.14.14.125, 1.14.13.198]. Enzyme: monacolin L hydroxylase.
* Reaction R11069: Terpentetriene <=> Terpentecin.
* Reaction R11126: Monacolin J acid + (S)-2-Methylbutanoyl-[acp] <=> Lovastatin acid + Acyl-carrier protein [EC 2.3.1.238]. Enzyme: monacolin J acid methylbutanoate transferase.
* Reaction R11187: Dihydromonacolin L-[acyl-carrier protein] + H2O <=> Acyl-carrier protein + Dihydromonacolin L acid [EC 3.1.2.31]. Enzyme: dihydromonacolin L-[lovastatin nonaketide synthase] thioesterase.
* Reaction R11315: Pentalen-13-al <=> 1-Deoxypentalenate.
* Reaction R11445: 2 Malonyl-CoA + Acyl-carrier protein + 2 NADPH + 2 H+ + S-Adenosyl-L-methionine <=> (S)-2-Methylbutanoyl-[acp] + 2 CoA + 2 CO2 + 2 NADP+ + S-Adenosyl-L-homocysteine + H2O [EC 2.3.1.244]. Enzyme: 2-methylbutanoate polyketide synthase.
* Reaction R12177: Cyclooctat-9-en-7-ol + Reduced acceptor + Oxygen <=> Cyclooctat-9-ene-5,7-diol + Acceptor + H2O [EC 1.14.99.61]. Enzyme: cyclooctat-9-en-7-ol 5-monooxygenase.
* Reaction R12178: Cyclooctat-9-ene-5,7-diol + Reduced acceptor + Oxygen <=> Cyclooctatin + Acceptor + H2O [EC 1.14.99.62]. Enzyme: cyclooctatin synthase.
* Reaction R13803: 24,25-Epoxy-6alpha,16beta-dihydroxycycloartenol <=> Cycloastragenol.
* Reaction R13804: Cycloastragenol + UDP-glucose <=> Brachyoside B + UDP [EC 2.4.1.-].
* Reaction R13805: Brachyoside B + UDP-D-xylose <=> Astragaloside IV + UDP [EC 2.4.2.-].
* Reaction R13806: Cycloastragenol + UDP-D-xylose <=> Cycloastragenol-3-O-beta-D-xyloside + UDP [EC 2.4.2.-].
* Reaction R13807: Cycloastragenol-3-O-beta-D-xyloside + UDP-glucose <=> Astragaloside III + UDP [EC 2.4.1.-].

## Other compounds on the map
* Acetyl-CoA (C00024)
* Oxaloacetate (C00036)
* L-Aspartate (C00049)
* Phosphoenolpyruvate (C00074)
* L-Phenylalanine (C00079)
* L-Tyrosine (C00082)
* Anthranilate (C00108)
* Chorismate (C00251)
* Prephenate (C00254)
* Geranylgeranyl diphosphate (C00353)
* trans,trans-Farnesyl diphosphate (C00448)
* Shikimate (C00493)
* Squalene (C00751)
* Dihydroanhydropodorhizol (C10557)

This pathway is Biosynthesis of various plant secondary metabolites.
KEGG reference pathway map00999

## Modules
* Cannabidiol biosynthesis, malonyl-CoA => cannabidiol/dronabinol (M00894)
* QS-7 biosynthesis, 2,3-epoxysqualene => QS-7 (M00971)
* Podophyllotoxin biosynthesis, coniferyl alcohol => podophyllotoxin (M00902)
* Benzoxazinoid biosynthesis, indoleglycerol phosphate => DIMBOA-glucoside (M00952)
* Mugineic acid biosynthesis, methionine => 3-epihydroxymugineic acid (M00953)
* Crocin biosynthesis, crocetin => crocin (M00900)

## Related pathways
* Glycolysis / Gluconeogenesis (map00010)
* Citrate cycle (TCA cycle) (map00020)
* Cysteine and methionine metabolism (map00270)
* Phenylalanine, tyrosine and tryptophan biosynthesis (map00400)
* Terpenoid backbone biosynthesis (map00900)
* Phenylpropanoid biosynthesis (map00940)

## Includes
* Crocin biosynthesis, Ginsenoside biosynthesis, Saponin adjuvant biosynthesis, Cannabidiol biosynthesis, Mugineic acid biosynthesis, Pentagalloylglucose biosynthesis, Benzoxazinoid biosynthesis, Gramine biosynthesis, Coumarin biosynthesis, Furanocoumarin biosynthesis, Hordatine biosynthesis, Podophyllotoxin biosynthesis

## References
* Nagatoshi M et al. UGT75L6 and UGT94E5 mediate sequential glucosylation of crocetin to crocin in Gardenia jasminoides. FEBS Lett 586:1055-61 (2012) doi:10.1016/j.febslet.2012.03.003
* Taura F et al. Cannabidiolic-acid synthase, the chemotype-determining enzyme in the fiber-type Cannabis sativa. FEBS Lett 581:2929-34 (2007) doi:10.1016/j.febslet.2007.05.043
* Higuchi K et al. Cloning of nicotianamine synthase genes, novel genes involved in the biosynthesis of phytosiderophores. Plant Physiol 119:471-80 (1999) PMID:9952442
* Ma JF et al. Biosynthesis of phytosiderophores, mugineic acids, associated with methionine cycling. J Biol Chem 270:16549-54 (1995) PMID:7622460
* Tahara K et al. Dehydroquinate dehydratase/shikimate dehydrogenases involved in gallate biosynthesis of the aluminum-tolerant tree species Eucalyptus camaldulensis. Planta 253:3 (2020) doi:10.1007/s00425-020-03516-w
* Dugrand-Judek A et al. The Distribution of Coumarins and Furanocoumarins in Citrus Species Closely Matches Citrus Phylogeny and Reflects the Organization of Biosynthetic Pathways. PLoS One 10:e0142757 (2015) doi:10.1371/journal.pone.0142757
* Hehmann M et al. Furanocoumarin biosynthesis in Ammi majus L. Cloning of bergaptol O-methyltransferase. Eur J Biochem 271:932-40 (2004) doi:10.1111/j.1432-1033.2004.03995.x
* Lau W and Sattely ES. Six enzymes from mayapple that complete the biosynthetic pathway to the etoposide aglycone. Science 349:1224-8 (2015) doi:10.1126/science.aac7202
* Reed J et al. Elucidation of the pathway for biosynthesis of saponin adjuvants from the soapbark tree. Science 379:1252-1264 (2023) doi:10.1126/science.adf3727
* PubMed ids linked to this entry: 15009205, 17544411, 22569263, 26359402, 26558757, 36952412, 7622460, 9952442, 33346890
